Regulon: L20_leader regulon
Species: Lactobacillus fermentum IFO 3956
Database: RegPrecise 3
Biological process: Ribosome biogenesis
Regulator family: RF00558
Regulog: L20_leader - Lactobacillaceae
Regulator type: RNA regulatory element
Size: 3 genes in 1 operons
Method: comparative genomics reconstruction; positions are relative to the first gene's start codon

Regulated operons:
Operon infC-rpmI-rplT
  Element: AAAGAAAAAGTAGAA... at -181 (score 60.4)
  infC (LAF_1311): Translation initiation factor 3
  rpmI (LAF_1310): LSU ribosomal protein L35p
  rplT (LAF_1309): LSU ribosomal protein L20p
